Pathway: S-adenosyl-L-methionine biosynthesis
Organism: Staphylococcus aureus (strain Newman)

Class: Amino-acid biosynthesis

Sub-pathway: S-adenosyl-L-methionine from L-methionine
Step 1 of 1: S-adenosylmethionine synthase, gene metK (NWMN_1680), UniProt A6QHX0, EC 2.5.1.6
  L-methionine + ATP + H2O = S-adenosyl-L-methionine + phosphate + diphosphate [RHEA:21080]
  Cofactors: Mg(2+), K(+)
  Location: Cytoplasm
  Function: Catalyzes the formation of S-adenosylmethionine (AdoMet) from methionine and ATP. The overall synthetic reaction is composed of two sequential steps, AdoMet formation and the subsequent tripolyphosphate hydrolysis which occurs prior to release of AdoMet from the enzyme.
  Evidence for the pathway: by sequence model
